TLR9: innate immunity interactions
Curated in InnateDB. Organism: Homo sapiens.

- ACTR3B interacts with TLR9 (physical association). unspecified method, PMID 17353931
- AGER interacts with TLR9 (physical association). coimmunoprecipitation, epithelial cell, embryonic kidney cell line, PMID 17417641; amplified luminescent proximity homogeneous assay, PMID 17417641
- BCL6 interacts with TLR9 (physical association; TLR9 dna). chromatin immunoprecipitation assay, B cell, ascites, PMID 19965633
- CAPZA1 interacts with TLR9 (physical association). unspecified method, PMID 17353931
- CAPZA2 interacts with TLR9 (physical association). unspecified method, PMID 17353931
- CAPZB interacts with TLR9 (physical association). unspecified method, PMID 17353931
- CD14 interacts with TLR9 (physical association; CD14 dna). anti tag coimmunoprecipitation, epithelial cell, embryonic kidney cell line, PMID 21078886
- CREB1 interacts with TLR9 (physical association). electrophoretic mobility shift assay, PMID 15294971
- Complex of 8 interactors (physical association). anti tag coimmunoprecipitation, epithelial cell, embryonic kidney cell line, PMID 21903422
- ELK1 interacts with TLR9 (physical association). electrophoretic mobility shift assay, PMID 15294971
- ELOF1 interacts with TLR9 (physical association). electrophoretic mobility shift assay, PMID 15294971
- ELOVL1 interacts with TLR9 (physical association). unspecified method, PMID 17353931
- ERC1 interacts with TLR9 (physical association). unspecified method, PMID 17353931
- ETS2 interacts with TLR9 (physical association). electrophoretic mobility shift assay, PMID 15294971
- HMGB1 interacts with TLR9 (physical association). coimmunoprecipitation, epithelial cell, embryonic kidney cell line, PMID 17417641
- KRT31 interacts with TLR9 (physical association). unspecified method, PMID 17353931
- KRT36 interacts with TLR9 (physical association). unspecified method, PMID 17353931
- KRT82 interacts with TLR9 (physical association). unspecified method, PMID 17353931
- KRT85 interacts with TLR9 (physical association). unspecified method, PMID 17353931
- LYAR interacts with TLR9 (physical association). unspecified method, PMID 17353931
- MYD88 interacts with TLR9 (physical association). coimmunoprecipitation, epithelial cell, embryonic kidney cell line, PMID 17417641; affinity chromatography technology, PMID 21911421
- MYD88 interacts with TLR9 (physical association). unspecified method, PMID 15107846; two hybrid, PMID 15107846
- Myd88 interacts with TLR9 (physical association). anti tag coimmunoprecipitation, macrophage, ascites, PMID 18758466
- RNF216 interacts with TLR9 (physical association). two hybrid, PMID 15107846
- TLR8 physically interacts with TLR9 (physical interaction). anti tag coimmunoprecipitation, kidney cell line, PMID 17040905
- TLR9 interacts with CEBPA (physical association). electrophoretic mobility shift assay, PMID 15294971
- TLR9 interacts with PLSCR1 (physical association). two hybrid, PMID 22453241; anti tag coimmunoprecipitation, epithelial cell, embryonic kidney cell line, PMID 22453241
- TLR9 physically interacts with BTK (physical interaction). two hybrid, PMID 12724322; coimmunoprecipitation, monocyte, peripheral blood, PMID 17932028
- VRK3 interacts with TLR9 (physical association). affinity chromatography technology, PMID 17353931